Target: EXOSC2
Organism: Homo sapiens
Identifier: Q13868
Protein name: Exosome complex component RRP4

Regulation collected from pathway and interaction resources:
- AR (Androgen receptor) regulates transcription of EXOSC2 [HTRIdb; PMID 20610535]
- FOXP3 (Forkhead box protein P3) regulates transcription of EXOSC2 [HTRIdb; PMID 20554955]
- Binding partners, no direction known: DIS3 [HINT, HPRD, IntAct; PMID 20531386, 33961781, 11719186]; EXOSC3 [HINT, IntAct; PMID 16396833, 17545563, 20531389, 21255825, 26496610, 33961781]; EXOSC4 [HINT, HPRD, IntAct, Lit-BM-17, SPIKE; PMID 11719186, 12419256, 17174896, 17545563, 20531386, 26496610, 29906447, 30047866, 33961781, 17145710]; EXOSC5 [HINT, HPRD; PMID 26496610, 33961781, 11719186]; EXOSC6 [HINT, HPRD; PMID 17174896, 26496610, 29906447, 30047866, 33961781, 11719186]; EXOSC7 [HINT, HPRD, IntAct, Lit-BM-17, SPIKE; PMID 11719186, 12419256, 17174896, 26496610, 29906447, 30047866, 33961781, 15231747, 26186194, 17145710]; EXOSC8 [HINT, HPRD; PMID 17545563, 26496610, 33961781, 11719186]; EXOSC9 [HINT, HPRD; PMID 11719186, 12788944, 17412707, 17545563, 26496610, 33961781]; KHSRP [HINT, HPRD, InnateDB; PMID 11719186, 15175153, 17177604]; MPHOSPH6 [HINT, HPRD, IntAct; PMID 16396833, 26496610, 28877463, 33961781, 11719186]; MTREX [HINT, HPRD; PMID 29906447, 33961781, 11719186]; RNF8 [HPRD, SPIKE; PMID 15231747, 17145710]; ZNF408 [HPRD, SPIKE; PMID 15231747, 17145710]

Intercellular roles and location: intracellular